PROKR2
Type: protein
Organism: Homo sapiens
Identifier: Q8NFJ6
Protein name: Prokineticin receptor 2

Curated causal relations that act on it:
1. PROK2 (Prokineticin-2) up-regulates PROKR2 by binding.
  Evidence (PMID 12024206; Homo sapiens): We have cloned two closely related receptors for pk1 and pk2. These receptors, named prokineticin receptor 1 and 2 (pkr1 and pkr2)